Retrotransposon-derived protein PEG10 (gene PEG10, UniProt Q86TG7, HMDBP14483); also called Embryonal carcinoma differentiation-regulated protein, Mammalian retrotransposon-derived protein 2, Myelin expression factor 3-like protein 1, Paternally expressed gene 10 protein, Retrotransposon gag domain-containing protein 3, Retrotransposon-derived gag-like polyprotein, Ty3/Gypsy-like protein, MEF3-like protein 1

Organism: Homo sapiens
Specific function: Prevents apoptosis in hepatocellular carcinoma (HCC) cells through interaction with SIAH1, a mediator of apoptosis (PubMed:12810624). May also have a role in cell growth promotion and hepatoma formation (PubMed:12810624, PubMed:16423995). Inhibits the TGF-beta signaling by interacting with the TGF-beta receptor ACVRL1 (PubMed:15611116). When overexpressed, induces the formation of cellular extension, such as filipodia in association with ACVRL1 (PubMed:15611116). Involved at the immediate early stage of adipocyte differentiation (By similarity). May bind to the 5'-GCCTGTCTTT-3' DNA sequence of the MB1 domain in the myelin basic protein (MBP) promoter (By similarity).
Domains: DUF4939 (PF16297)

Associated metabolites
TGF-beta

Gene Ontology
Biological process: negative regulation of transforming growth factor beta receptor signaling pathway; cell differentiation; apoptotic process
Cellular component: cytoplasm; nucleoplasm; cytosol
Molecular function: DNA binding; RNA binding; zinc ion binding

References
PMID 15489334, PMID 18669648, PMID 12853948, PMID 10231032, PMID 20068231, PMID 12810624, PMID 21269460, PMID 11318613, PMID 12620933, PMID 15611116, PMID 16423995, PMID 17621626, PMID 17942406, PMID 17369855